Relations of Homo sapiens PLA2G15 in Comparative Toxicogenomics Database, through Pathway Commons
This database curates links between chemicals and genes. Its gene-to-gene pairs are inferred by rule, often only because both genes are linked to the same chemical, so the cited papers may not show a direct effect.

PLA2G15 has its expression controlled by PPARA [PMID 19710929].
PLA2G15 is affected by Delta(9)-tetrahydrocannabinol [PMID 29691375]; N(alpha)-methyl-L-tryptophan [PMID 31054353]; S-(1,2-dichlorovinyl)-L-cysteine [PMID 35811015]; amiodarone [PMID 29248575]; bis(2-ethylhexyl) phthalate [PMID 31163220]; cisplatin [PMID 15464296, 27594783]; doxorubicin [PMID 29803840]; ethyl methanesulfonate [PMID 23649840]; lead(0) [PMID 28903495]; lipopolysaccharide [PMID 35811015]; methyl methanesulfonate [PMID 23649840]; paracetamol [PMID 22230336, 29067470, 33387578]; pirinixic acid [PMID 19710929]; silicon dioxide [PMID 25351596, 32721576]; urethane [PMID 28818685]; valproic acid [PMID 23179753, 27188386, 29154799].